Target: CD40LG
Organism: Homo sapiens
Identifier: P29965
Protein name: CD40 ligand

Regulation collected from pathway and interaction resources:
- Signalling regulators without a cited paper, each activates CD40LG: APC, CD28, FOS, IFNA1, IFNG, JUN, NFATC1, NFATC2, NFATC3, TSLP [Wang]; ERN1, PLAAT4, PSMC3, RIGI, TNFRSF11A, TNFRSF1A, TNFRSF1B, TRADD [KEGG]; ICOS [KEGG, Wang]
- Signalling regulators without a cited paper, each inhibits CD40LG: CYLD, FHL2, SLC25A32 [KEGG]
- Signalling regulators without a cited paper, each acts on CD40LG: IRF3, STAT1 [SPIKE]
- NFKB1 complex induces transcription of CD40LG [DoRothEA-A, ExTRI, HTRI, TRRUST; PMID 10908570, 11160303, 11529914, 11751888, 16099873, 21243522, 8692885]
- NFKB1+NFKB2 complex induces transcription of CD40LG [DoRothEA-A, ExTRI, HTRI, TRRUST; PMID 10908570, 11160303, 11529914, 11751888, 16099873, 21243522, 8692885]
- NFKB1+REL complex induces transcription of CD40LG [DoRothEA-A, ExTRI, HTRI, TRRUST; PMID 10908570, 11160303, 11529914, 11751888, 16099873, 21243522, 8692885]
- NFKB1+RELA complex induces transcription of CD40LG [DoRothEA-A, ExTRI, HTRI, TRRUST; PMID 10908570, 11160303, 11529914, 11751888, 16099873, 21243522, 8692885]
- NFKB1+RELB complex induces transcription of CD40LG [DoRothEA-A, ExTRI, HTRI, TRRUST; PMID 10908570, 11160303, 11529914, 11751888, 16099873, 21243522, 8692885]
- NFKB2 complex induces transcription of CD40LG [DoRothEA-A, ExTRI, HTRI, TRRUST; PMID 10908570, 11160303, 11529914, 11751888, 16099873, 21243522, 8692885]
- NFKB2+REL complex induces transcription of CD40LG [DoRothEA-A, ExTRI, HTRI, TRRUST; PMID 10908570, 11160303, 11529914, 11751888, 16099873, 21243522, 8692885]
- NFKB2+RELA complex induces transcription of CD40LG [DoRothEA-A, ExTRI, HTRI, TRRUST; PMID 10908570, 11160303, 11529914, 11751888, 16099873, 21243522, 8692885]
- NFKB2+RELB complex induces transcription of CD40LG [DoRothEA-A, ExTRI, HTRI, TRRUST; PMID 10908570, 11160303, 11529914, 11751888, 16099873, 21243522, 8692885]
- REL complex induces transcription of CD40LG [DoRothEA-A, ExTRI, HTRI, TRRUST; PMID 10908570, 11160303, 11529914, 11751888, 16099873, 21243522, 8692885]
- RELA complex induces transcription of CD40LG [DoRothEA-A, ExTRI, HTRI, TRRUST; PMID 10908570, 11160303, 11529914, 11751888, 16099873, 21243522, 8692885]
- RELA+RELB complex induces transcription of CD40LG [DoRothEA-A, ExTRI, HTRI, TRRUST; PMID 10908570, 11160303, 11529914, 11751888, 16099873, 21243522, 8692885]
- RELB complex induces transcription of CD40LG [DoRothEA-A, ExTRI, HTRI, TRRUST; PMID 10908570, 11160303, 11529914, 11751888, 16099873, 21243522, 8692885]
- REL+RELA complex induces transcription of CD40LG [DoRothEA-A, ExTRI, HTRI, TRRUST; PMID 10908570, 11160303, 11529914, 11751888, 16099873, 21243522, 8692885]
- REL+RELB complex induces transcription of CD40LG [DoRothEA-A, ExTRI, HTRI, TRRUST; PMID 10908570, 11160303, 11529914, 11751888, 16099873, 21243522, 8692885]
- NFKB1 (Nuclear factor NF-kappa-B p105 subunit) induces transcription of CD40LG [DoRothEA-A, HTRI, HTRIdb, RegNetwork, TRED, TRRUST, DoRothEA confidence A; PMID 11160303, 11529914, 11751888, 21243522]
- RELA (Transcription factor p65) induces transcription of CD40LG [DoRothEA-A, ExTRI, HTRI, HTRIdb, RegNetwork, TRED, TRRUST, DoRothEA confidence A; PMID 10369418, 11160303, 11529914, 21243522]
- FOSB+JUN complex induces transcription of CD40LG [DoRothEA-A, ExTRI, HTRI, TFactS, TRRUST; PMID 10908570, 11160303, 8631992]
- FOSB+JUNB complex induces transcription of CD40LG [DoRothEA-A, ExTRI, HTRI, TFactS, TRRUST; PMID 10908570, 11160303, 8631992]
- FOSB+JUND complex induces transcription of CD40LG [DoRothEA-A, ExTRI, HTRI, TFactS, TRRUST; PMID 10908570, 11160303, 8631992]
- FOSL1+JUN complex induces transcription of CD40LG [DoRothEA-A, ExTRI, HTRI, TFactS, TRRUST; PMID 10908570, 11160303, 8631992]
- FOSL1+JUNB complex induces transcription of CD40LG [DoRothEA-A, ExTRI, HTRI, TFactS, TRRUST; PMID 10908570, 11160303, 8631992]
- FOSL1+JUND complex induces transcription of CD40LG [DoRothEA-A, ExTRI, HTRI, TFactS, TRRUST; PMID 10908570, 11160303, 8631992]
- FOSL2+JUN complex induces transcription of CD40LG [DoRothEA-A, ExTRI, HTRI, TFactS, TRRUST; PMID 10908570, 11160303, 8631992]
- FOSL2+JUNB complex induces transcription of CD40LG [DoRothEA-A, ExTRI, HTRI, TFactS, TRRUST; PMID 10908570, 11160303, 8631992]
- FOSL2+JUND complex induces transcription of CD40LG [DoRothEA-A, ExTRI, HTRI, TFactS, TRRUST; PMID 10908570, 11160303, 8631992]
- FOS+JUN complex induces transcription of CD40LG [DoRothEA-A, ExTRI, HTRI, TFactS, TRRUST; PMID 10908570, 11160303, 8631992]
- FOS+JUNB complex induces transcription of CD40LG [DoRothEA-A, ExTRI, HTRI, TFactS, TRRUST; PMID 10908570, 11160303, 8631992]
- FOS+JUND complex induces transcription of CD40LG [DoRothEA-A, ExTRI, HTRI, TFactS, TRRUST; PMID 10908570, 11160303, 8631992]
- JUN complex induces transcription of CD40LG [DoRothEA-A, ExTRI, HTRI, TFactS, TRRUST; PMID 10908570, 11160303, 8631992]
- JUNB complex induces transcription of CD40LG [DoRothEA-A, ExTRI, HTRI, TFactS, TRRUST; PMID 10908570, 11160303, 8631992]
- JUNB+JUND complex induces transcription of CD40LG [DoRothEA-A, ExTRI, HTRI, TFactS, TRRUST; PMID 10908570, 11160303, 8631992]
- JUND complex induces transcription of CD40LG [DoRothEA-A, ExTRI, HTRI, TFactS, TRRUST; PMID 10908570, 11160303, 8631992]
- JUN+JUNB complex induces transcription of CD40LG [DoRothEA-A, ExTRI, HTRI, TFactS, TRRUST; PMID 10908570, 11160303, 8631992]
- JUN+JUND complex induces transcription of CD40LG [DoRothEA-A, ExTRI, HTRI, TFactS, TRRUST; PMID 10908570, 11160303, 8631992]
- EGR1 (Early growth response protein 1) induces transcription of CD40LG [CytReg, ExTRI, GEREDB; PMID 16393964, 19032775]
- NFATC2 (Nuclear factor of activated T-cells, cytoplasmic 2) induces transcription of CD40LG [DoRothEA-A, ExTRI, HTRI, HTRIdb, PAZAR, TFactS, DoRothEA confidence A; PMID 17237447, 18719603]
- FOS (Protein c-Fos) induces transcription of CD40LG [DoRothEA-A, HTRI, HTRIdb, KEGG, RegNetwork, TRED, TRRUST, DoRothEA confidence A; PMID 11160303]
- FOXP3 (Forkhead box protein P3) regulates transcription of CD40LG [HTRIdb; PMID 20554955]
- GATA3 (Trans-acting T-cell-specific transcription factor GATA-3) induces transcription of CD40LG [DoRothEA-A, HTRI, HTRIdb, TRRUST, DoRothEA confidence A; PMID 18719603]
- JUND (Transcription factor JunD) induces transcription of CD40LG [DoRothEA-A, HTRI, HTRIdb, TRRUST, DoRothEA confidence A; PMID 11160303]
- MITF (Microphthalmia-associated transcription factor) induces transcription of CD40LG [TRRUST, DoRothEA confidence D; PMID 11425859]
- NFAM1 (NFAT activation molecule 1) regulates transcription of CD40LG [PAZAR; PMID 8631992]
- REL (Proto-oncogene c-Rel) induces transcription of CD40LG [DoRothEA-A, HTRI, HTRIdb, RegNetwork, TRED, TRRUST, DoRothEA confidence A; PMID 11160303]
- STAT1 (Signal transducer and activator of transcription 1-alpha/beta) induces transcription of CD40LG [TRRUST, DoRothEA confidence D; PMID 12855573]
- USF1 (Upstream stimulatory factor 1) induces transcription of CD40LG [TRRUST, DoRothEA confidence D; PMID 12663664]
- USF2 (Upstream stimulatory factor 2) induces transcription of CD40LG [TRRUST, DoRothEA confidence D; PMID 12663664]
- Transcription factors without a cited paper, each induces transcription of CD40LG: JUN [TFactS]
- hsa-miR-146;hsa-miR-146a targets the mRNA of CD40LG [miRTarBase; PMID 21236257]
- Small molecules without a cited paper, each acts on CD40LG: 5291 [CancerDrugsDB]
- Binding partners, no direction known: CD40LG [HINT, HPRD; PMID 11525169, 21285457, 21417339, 32845612, 35033559]; CREB1 [KEGG]; NFATC1 [KEGG]; POU2F3 [KEGG]

Intercellular roles and location: cell surface, cell surface ligand, extracellular, intracellular, ligand, plasma membrane, plasma membrane transmembrane, receptor, secreted, transmembrane, transmembrane predicted
SIGNOR pathways: NF-KB Non Canonical